Pathway: glycerol degradation via glycerol kinase pathway
Organism: Acidovorax sp. (strain JS42)

Class: Polyol metabolism

Sub-pathway: sn-glycerol 3-phosphate from glycerol
Step 1 of 1: Glycerol kinase, gene glpK (Ajs_0382), UniProt A1W309, EC 2.7.1.30
  glycerol + ATP = sn-glycerol 3-phosphate + ADP + H(+) [RHEA:21644]
  Regulation: Inhibited by fructose 1,6-bisphosphate (FBP).
  Function: Key enzyme in the regulation of glycerol uptake and metabolism. Catalyzes the phosphorylation of glycerol to yield sn-glycerol 3-phosphate.
  Evidence for the pathway: by sequence model
